Complex: Cyclin D1-CDK4 complex
Organism: Mus musculus
Complex Portal accession: CPX-2073
Assembly: Heterodimer

Required for G1 to S phase transition of the mitotic cell cycle. Phosphorylation of Rb proteins by cyclin D:CDK4 complexes leads to their partial inactivation which allows transcription of E2F-controlled genes such as cyclin E1, which activates the downstream Cdk2 kinase. Complex formation enables substrate binding to the kinase, leads to a rearrangement of the catalytic site and exposes Thr-172 of CDK4 for phosphorylation and subsequent activation.

Gene Ontology: cyclin D1-CDK4 complex (GO:0097128); G1/S transition of mitotic cell cycle (GO:0000082); cyclin-dependent protein serine/threonine kinase activity (GO:0004693)

Components:
- Ccnd1 (G1/S-specific cyclin-D1, UniProt P25322), 1 copy
- Cdk4 (Cyclin-dependent kinase 4, UniProt P30285), 1 copy

EC: 2.7.11.22
Evidence: physical interaction evidence used in manual assertion (ECO:0000353); intact:EBI-1005854